CD8B: pathway-derived functional interactions
Reactome functional interaction network. Organism: Homo sapiens.

- CD8B acts on [activation, same reaction] GRAP2, LAT, LCP2, VAV1.
- CD8B acts on [activation] CSK, IL2, IL2RA, IL2RB, IL2RG, JUN, PAG1, PRKCQ, PTPN6, SHC1.
- CD8B acts on and is acted on by [activation, same reaction] CD28, CD80, CD86.
- CD8B acts on and is inhibited (-) by [activation, inhibition] IL12A, IL12B, IL12RB1, IL12RB2, JAK2, TYK2.
- CD8B is functionally linked, without direction, to [same complex, shared input] AP2A1, AP2A2, AP2B1, AP2M1, AP2S1, ATP6V1H, B2M, CBL, CD247, CD3D, CD3E, CD3G, FYN, HLA-A, HLA-B, HLA-C, HLA-E, HLA-F, HLA-G, HLA-H, LCK, TRAV3, TRB, ZAP70.
- CD8B is functionally linked, without direction, to [same complex] CD8A, TRAC, TRAV19, TRAV29DV5, TRAV8-4, TRBC1, TRBV12-3, TRBV7-9.
- CD8B is functionally linked, without direction, to [same reaction] MAPK8.